MNXR199204: reaction in the MetaNetX namespace

Reaction: UDP (MNXM1102128) + 3-O-{beta-D-Xyl-(1->3)-[beta-D-Gal-(1->2)]-beta-D-GlcA}-quillaic acid beta-D-Xyl-(1->3)-beta-D-Xyl-(1->4)-alpha-L-Rha-(1->2)-beta-D-Fuc ester (MNXM1413215) + H(+) (MNXM1) = UDP-alpha-D-xylose (MNXM1363954) + 3-O-{beta-D-Xyl-(1->3)-[beta-D-Gal-(1->2)]-beta-D-GlcA}-quillaic acid beta-D-Xyl-(1->4)-alpha-L-Rha-(1->2)-beta-D-Fuc ester (MNXM1413217)
Mass and charge balanced.
EC numbers: 2.4.2.-

The same reaction in each source database:
- KEGG R13161: Quillaic acid 3-O-beta-D-xylosyl-1,3-(beta-D-galactosyl-1,2)-beta-D-glucuronide-28-O-beta-D-xylosyl-1,4-alpha-L-rhamnosyl-1,2-beta-D-fucoside + UDP-D-xylose <=> Quillaic acid 3-O-beta-D-xylosyl-1,3-(beta-D-galactosyl-1,2)-beta-D-glucuronide-28-O-beta-D-xylosyl-1,3-beta-D-xylosyl-1,4-alpha-L-rhamnosyl-1,2-beta-D-fucoside + UDP
